Possible Homo sapiens genes, matched automatically to the figure's text: OXR1

Caption: Proposed biosynthetic pathway and involvement of the gene products leading to the formation of elsinochrome and conidia by Elsinoë fawcettii.
Paper: Elsinoë fawcettii and Elsinoë australis: the fungal pathogens causing citrus scab. KUANG‐REN CHUNG. Mol Plant Pathol. 2011 Feb;12(2):123-135. PMC6640467, F5
Pathway figure: Proposed biosynthetic pathway and involvement of the gene products leading to the formation of elsinochrome and conidia by Elsinoë fawcettii
